pivalyl-CoA mutase large subunit
KEGG ortholog K25822
Symbol: pcmA
EC: 5.4.99.-

Functional classification
- KEGG Orthology (KO) > Not Included in Pathway or Brite > Unclassified: metabolism > Enzymes with EC numbers

Cross-references
- COG: COG1884
- GO: 0034784

References
- Kitanishi K et al. Engineered and Native Coenzyme B12-dependent Isovaleryl-CoA/Pivalyl-CoA Mutase. J Biol Chem 290:20466-76 (2015) doi:10.1074/jbc.M115.646299
